FEN1: innate immunity interactions
Curated in InnateDB. Organism: Homo sapiens.

- APP physically associates with FEN1 (physical association). protein array, PMID 21832049
- PCNA physically associates with FEN1 (physical association). coimmunoprecipitation, epithelial cell, cervical cancer cell line, PMID 9178907
- PCNA physically associates with FEN1 (physical association). two hybrid, PMID 9178907